Shariatpanahi2018 - Mathematical modeling of tumor-induced immunosuppression by myeloid-derived suppressor cells (BioModels MODEL1909090003)

This is a ODE-based mathematical model featuring equations describing the dynamics of tumor cells, cytotoxic T cells, natural killer cells, and myeloid-derived suppressor cells (MDSCs) that together describe the tumor-induced immunosuppression caused by MDSCs.
Publication: Mathematical modeling of tumor-induced immunosuppression by myeloid-derived suppressor cells: Implications for therapeutic targeting strategies. | Shariatpanahi SP, Shariatpanahi SP, Madjidzadeh K, Hassan M, Abedi-Valugerdi M | Journal of theoretical biology , 4/ 2018 , Volume 442 , pages: 1-10 , PubMed ID: 29337259 | Institute of Biochemistry and Biophysics, University of Tehran, Tehran, Iran; Breast Cancer Research Center, ACECR, Tehran, Iran. Electronic address: [e-mail removed]. | Myeloid-derived suppressor cells (MDSCs) belong to immature myeloid cells that are generated and accumulated during the tumor development. MDSCs strongly suppress the anti-tumor immunity and provide conditions for tumor progression and metastasis. In this study, we present a mathematical model based on ordinary differential equations (ODE) to describe tumor-induced immunosuppression caused by MDSCs. The model consists of four equations and incorporates tumor cells, cytotoxic T cells (CTLs), natural killer (NK) cells and MDSCs. We also provide simulation models that evaluate or predict the effects of anti-MDSC drugs (e.g., l-arginine and 5-Fluorouracil (5-FU)) on the tumor growth and the restoration of anti-tumor immunity. The simulated results obtained using our model were in good agreement with the corresponding experimental findings on the expansion of splenic MDSCs, immunosuppressive effects of these cells at the tumor site and effectiveness of l-arginine and 5-FU on the re-establishment of antitumor immunity. Regarding this latter issue, our predictive simulation results demonstrated that intermittent therapy with low-dose 5-FU alone could eradicate the tumors irrespective of their origins and types. Furthermore, at the time of tumor eradication, the number of CTLs prevailed over that of cancer cells and the number of splenic MDSCs returned to the normal levels. Finally, our predictive simulation results also showed that the addition of l-arginine supplementation to the intermittent 5-FU therapy reduced the time of the tumor eradication and the number of iterations for 5-FU treatment. Thus, the present mathematical model provides important implications for designing new therapeutic strategies that aim to restore antitumor immunity by targeting MDSCs.

Format: SBML (L2V4)

Annotations: isDescribedBy (1 statement); PubMed 29337259; hasProperty (3 statements)